Automatic matches of the figure's words to Homo sapiens gene names (unchecked): NFATC1, PCSK9, BAX, TLR4, STAT4, STAT3, STAT1, TH

Caption: Signaling pathways associated with PCSK9 during the immune response (created in https://BioRender.com). ① MAPK signaling pathway. MAPK regulates cytotoxicity and metabolic switching in activated CD8 + T cells through the activation of NFATc1. PCSK9 is involved in endothelial cell apoptosis through the MAPK and Bcl-2/Bax-Caspase 9/3 signaling pathways. ② PI3K/Akt signaling pathway. IL-12 and T11TS immunotherapy can protect T cells from apoptosis and promote their survival through the PI3K/Akt pathway. Inhibition of PCSK9 by PI3K/Akt promotes apoptosis. ③ NF-κB signaling pathway. PCSK9 promotes Th cells differentiation through the activation of the NF-κB signaling pathway. PCSK9 promotes vascular inflammatory responses through the upregulation or activation of the TLR-4/NF-κB pathway. ④ JAK/STAT signaling pathway. JAK/STAT promotes the differentiation of Th cells and the expansion of Tregs. PCSK9 expression in different cells is affected by JAK/STAT-related cytokines or kinases
Paper: PCSK9 in T-cell function and the immune response. Yuying Wang, et al. Biomark Res. 2024;12(NA). PMC11687167, F4
Pathway figure: Signaling pathways associated with PCSK9 during the immune response (created in https://BioRender
